Kinase or kinase group: EphA3 (EPH receptor A3)
Species: Homo sapiens
Database: Phospho.ELM

Substrates and sites (1):
- EPHA3 (EPH receptor A3): Y602 GLRTYVDPHTYEDPTQAVHEF; Y779 RVLEDDPEAAYTTRGGKIPIR; PMID 11870224
